NIN (ninein (GSK3B interacting protein))
Signalling relations curated in SPIKE. Organism: Homo sapiens.

Upstream: MYC activates (+) NIN by transcription regulation. MYC putative target genes [Zeller 2006, PMID 17093053]
Upstream: ATM regulates (effect not stated) NIN by phosphorylation [Matsuoka 2007, PMID 17525332]
Interacts with: GSK3B (Y2H) [PMID 17139249, 17145710]; RTRAF (Y2H) [PMID 15147888, 17145710]; ABI1 (IP) [PMID 15048123]; BICD1 (IP) [PMID 17139249]